# yrdR to yrzO operon

Organism: Bacillus subtilis 168
Source: SubtiWiki

Genes in order:
1. yrdR (BSU_26620): unknown
2. yrzO (BSU_26619): unknown

Sigma factor: sigF, sigG
